MNXR115994: reaction in the MetaNetX namespace

Reaction: 3-keto-beta-D-galactose (MNXM1103441) + H(+) (MNXM1) + NADPH (MNXM738702) = D-galactose (MNXM1108176) + NADP(+) (MNXM5)
Mass and charge balanced.
Compounds:
- 3-keto-beta-D-galactose (MNXM1103441; chebi:27453), C6H10O6, charge 0, SMILES O=C1[C@@H](O)[C@H](O)O[C@H](CO)[C@@H]1O
- H(+) (MNXM1; mnx:PROTON), H, charge 1, SMILES [H+]
- NADPH (MNXM738702; chebi:57783), C21H26N7O17P3, charge -4, SMILES NC(=O)C1=CN([C@@H]2O[C@H](COP(=O)([O-])OP(=O)([O-])OC[C@H]3O[C@@H](N4C=NC5=C4N=CN=C5N)[C@H](OP(=O)([O-])[O-])[C@@H]3O)[C@@H](O)[C@H]2O)C=CC1
- D-galactose (MNXM1108176; chebi:4139), C6H12O6, charge 0, SMILES OC[C@H]1OC(O)[C@H](O)[C@@H](O)[C@H]1O
- NADP(+) (MNXM5; chebi:58349), C21H25N7O17P3, charge -3, SMILES NC(=O)C1=CC=C[N+]([C@@H]2O[C@H](COP(=O)([O-])OP(=O)([O-])OC[C@H]3O[C@@H](N4C=NC5=C4N=CN=C5N)[C@H](OP(=O)([O-])[O-])[C@@H]3O)[C@@H](O)[C@H]2O)=C1
EC numbers: 1.1.1

The same reaction in each source database:
- MetaCyc KETOGAL-DEHYDROXY-RXN: D-galactopyranose + NADP+ <= 3-dehydro-D-galactopyranose + NADPH + H+
- ModelSEED rxn45925: NADP + Galactose = NADPH + H+ + 3-Keto-beta-D-galactose
